LPS core biosynthesis in Xanthomonas euvesicatoria pv. vesicatoria (strain 85-10) (Xanthomonas campestris pv. vesicatoria)

Class: Bacterial outer membrane biogenesis

Member: 3-deoxy-D-manno-octulosonic acid kinase, gene kdkA (XCV1103), UniProt Q3BWM9, EC 2.7.1.166
  an alpha-Kdo-(2->6)-lipid IVA + ATP = a 4-O-phospho-alpha-Kdo-(2->6)-lipid IVA + ADP + H(+) [RHEA:74271]
  Location: Cell inner membrane; Peripheral membrane protein; Cytoplasmic side
  Evidence for the pathway: by sequence model
